MTX1 (metaxin 1)
Signalling relations curated in SPIKE. Organism: Homo sapiens.

Interacts with: TMBIM4 (Y2H) [PMID 17145710, 17353931]